Kcna1-Kcna4-Kcnab1-Lgi1 complex
Rattus norvegicus, CORUM

In the hippocampal formation, both Kv1.1 and Lgi1 are coassembled with Kv1.4 and Kvb1 in axonal terminals. Lgi1 prevented Kvb1-mediated inactivation in Kv1.1-Kvb1 channels.

Synonyms: Kv1.1-Kv1.4-Kvb1-Lgi1 complex
Functions: potassium channel activity; potassium channel complex
Disease: The leucine-rich glioma inactivated gene 1 (LGI1) is causative for an autosomal dominant form of lateral temporal lobe epilepsy (ADLTE).
Cell line: rat brain
Purification: experimental knowledge based
Reference: PMID 16504945

Subunits (4):
- Kcna1 (potassium voltage-gated channel subfamily A member 1): Potassium voltage-gated channel subfamily A member 1
- Kcna4 (potassium voltage-gated channel subfamily A member 4): Potassium voltage-gated channel subfamily A member 4
- Kcnab1 (potassium voltage-gated channel subfamily A regulatory beta subunit 1): Voltage-gated potassium channel subunit beta-1
- Lgi1 (leucine-rich, glioma inactivated 1): Leucine-rich glioma-inactivated protein 1
